Left side:
- a ganglioside Ac-O-7-GD1a (d18:1(4E)) [α-N-acetyl-7-O-acetylneuraminosyl-(2→3)-β-D-galactosyl-(1→3)-N-acetyl-β-D-galactosaminyl-(1→4)-[N-acetyl-α-neuraminosyl-(2→3)]-β-D-galactosyl-(1→4)-β-D-glucosyl-(1↔1')-ceramide(d18:1(4E))(2−)]: CHEBI:230541; formula C69H113N4O40R, charge -2; SMILES *C(=O)N[C@@H](CO[C@@H]1O[C@H](CO)[C@@H](O[C@@H]2O[C@H](CO)[C@H](O[C@@H]3O[C@H](CO)[C@H](O)[C@H](O[C@@H]4O[C@H](CO)[C@H](O)[C@H](O[C@]5(C(=O)[O-])C[C@H](O)[C@@H](NC(C)=O)[C@H]([C@H](OC(C)=O)[C@H](O)CO)O5)[C@H]4O)[C@H]3NC(C)=O)[C@H](O[C@]3(C(=O)[O-])C[C@H](O)[C@@H](NC(C)=O)[C@H]([C@H](O)[C@H](O)CO)O3)[C@H]2O)[C@H](O)[C@H]1O)[C@H](O)/C=C/CCCCCCCCCCCCC
Right side:
- a ganglioside Ac-O-8-GD1a (d18:1(4E)) [α-N-acetyl-8-O-acetylneuraminosyl-(2→3)-β-D-galactosyl-(1→3)-N-acetyl-β-D-galactosaminyl-(1→4)-[N-acetyl-α-neuraminosyl-(2→3)]-β-D-galactosyl-(1→4)-β-D-glucosyl-(1↔1')-ceramide(d18:1(4E))(2−)]: CHEBI:230542; formula C69H113N4O40R, charge -2; SMILES *C(=O)N[C@@H](CO[C@@H]1O[C@H](CO)[C@@H](O[C@@H]2O[C@H](CO)[C@H](O[C@@H]3O[C@H](CO)[C@H](O)[C@H](O[C@@H]4O[C@H](CO)[C@H](O)[C@H](O[C@]5(C(=O)[O-])C[C@H](O)[C@@H](NC(C)=O)[C@H]([C@H](O)[C@@H](CO)OC(C)=O)O5)[C@H]4O)[C@H]3NC(C)=O)[C@H](O[C@]3(C(=O)[O-])C[C@H](O)[C@@H](NC(C)=O)[C@H]([C@H](O)[C@H](O)CO)O3)[C@H]2O)[C@H](O)[C@H]1O)[C@H](O)/C=C/CCCCCCCCCCCCC
Reaction SMILES (left to right): *C(=O)N[C@@H](CO[C@@H]1O[C@H](CO)[C@@H](O[C@@H]2O[C@H](CO)[C@H](O[C@@H]3O[C@H](CO)[C@H](O)[C@H](O[C@@H]4O[C@H](CO)[C@H](O)[C@H](O[C@]5(C(=O)[O-])C[C@H](O)[C@@H](NC(C)=O)[C@]([H])([C@H](OC(C)=O)[C@H](O)CO)O5)[C@H]4O)[C@H]3NC(C)=O)[C@H](O[C@]3(C(=O)[O-])C[C@H](O)[C@@H](NC(C)=O)[C@]([H])([C@H](O)[C@H](O)CO)O3)[C@H]2O)[C@H](O)[C@H]1O)[C@H](O)/C=C/CCCCCCCCCCCCC>>*C(=O)N[C@@H](CO[C@@H]1O[C@H](CO)[C@@H](O[C@@H]2O[C@H](CO)[C@H](O[C@@H]3O[C@H](CO)[C@H](O)[C@H](O[C@@H]4O[C@H](CO)[C@H](O)[C@H](O[C@]5(C(=O)[O-])C[C@H](O)[C@@H](NC(C)=O)[C@]([H])([C@H](O)[C@@H](CO)OC(C)=O)O5)[C@H]4O)[C@H]3NC(C)=O)[C@H](O[C@]3(C(=O)[O-])C[C@H](O)[C@@H](NC(C)=O)[C@]([H])([C@H](O)[C@H](O)CO)O3)[C@H]2O)[C@H](O)[C@H]1O)[C@H](O)/C=C/CCCCCCCCCCCCC
Status: preliminary, chemically balanced.

Literature: PMID:23226505

These participants make up RHEA:79783: a ganglioside Ac-O-7-GD1a (d18:1(4E)) = a ganglioside Ac-O-8-GD1a (d18:1(4E))
Comment: This reaction can occur spontaneously
Specific form of: a ganglioside Ac-O-7-GD1a = a ganglioside Ac-O-8-GD1a (RHEA:79779)
